DVU1063 regulon
Desulfohalobium retbaense DSM 5692, RegPrecise 3

Biological process: Motility
Regulator family: Fis
Regulog: DVU1063 - Desulfovibrionales
Regulator type: Transcription factor
Regulation mode: activator
Size: 3 genes in 1 operons
Method: comparative genomics reconstruction; positions are relative to the first gene's start codon

Regulated operons:
Operon flgB-flgC-fliE
  Site: GGAAAGTCGTGCC at -273 (score 3.9)
  flgB (Dret_0653): Flagellar basal-body rod protein FlgB
  flgC (Dret_0654): Flagellar basal-body rod protein FlgC
  fliE (Dret_0655): Flagellar hook-basal body complex protein FliE
